SynGO synapse annotation of Cd47
Organism: Mus musculus
Type: Gene Ontology causal activity model
Rationale: CD47-SIRPα interaction prevents excess pruning during development, where CD47 serves as a "don't eat me" signal on synapses. Figure 2: Microglia in the CD47KO dLGN exhibit increased engulfment. Figure 3: CD47 knockout mice have reduced numbers of Vglut2-positive retinogeniculate synapses. Figure 6: Neuronal CD47 and microglial SIRPα are both required to specifically reduce engulfment of CD47-expressing synaptosomes.. Experimental description: M&M: "Immunohistochemistry Immunohistochemistry was performed as described in Schafer et al., 2012. Briefly, brains and eyes were harvested from mice following"

Annotated activities:
1. activity of Cd47 [cell fractionation, confocal microscopy, fluorescence in situ hybridization, immunodetection assay, knockout, qualitative western immunoblotting: PMID 30308165]
   part of: regulation of synapse pruning (occurs in glutamatergic synapse (part of dorsal plus ventral thalamus)) [PMID 30308165]
2. activity of Cd47 [cell fractionation, confocal microscopy, fluorescence in situ hybridization, immunodetection assay, knockout, qualitative western immunoblotting: PMID 30308165]
   part of: regulation of synapse pruning (occurs in glutamatergic synapse (part of retina)) [PMID 30308165]

Gene products: Cd47